Zinc oxide and eugenol
KEGG drug D04857
Also called: Neodyne (TN)

[Properties]
  Component: Zinc oxide, Eugenol

[Efficacy]
  Pulp capping agent

[Classification]
  Therapeutic category of drugs in Japan > 2  Agents affecting individual organs > 27  Dental preparations > 275  Pulp capping agents > 2750  Pulp capping agents

[Comment]
  Therapeutic category: 2750
  Product: D04857<JP>

[Cross-references]
  PubChem: 17398198
